A KEGG ortholog group

[Functional classification]
  KEGG Orthology (KO) > Brite Hierarchies > Protein families: genetic information processing > Spliceosome
  Spliceosome > Other splicing related proteins > Minor spliceosome components > Minor spliceosome specific factors

This ortholog is U11/U12 small nuclear ribonucleoprotein 35 kDa protein.
KEGG ortholog K13155
Symbol: SNRNP35

[Genes in model organisms]
  Homo sapiens (human): SNRNP35
  Mus musculus (house mouse): Snrnp35
  Arabidopsis thaliana (thale cress): AT2G43370
  Rattus norvegicus (rat): Snrnp35
  Danio rerio (zebrafish): snrnp35
  Oryza sativa japonica (Japanese rice): 4347560

[References]
  Pessa HK et al. Minor spliceosome components are predominantly localized in the nucleus. Proc Natl Acad Sci U S A 105:8655-60 (2008) doi:10.1073/pnas.0803646105
